3-deoxy-D-manno-octulosonate biosynthesis in Polaromonas sp. (strain JS666 / ATCC BAA-500)

Class: Carbohydrate biosynthesis

Sub-pathway: 3-deoxy-D-manno-octulosonate from D-ribulose 5-phosphate
Step 2 of 3: 2-dehydro-3-deoxyphosphooctonate aldolase, gene kdsA (Bpro_3182), UniProt Q128E6, EC 2.5.1.55
  D-arabinose 5-phosphate + phosphoenolpyruvate + H2O = 3-deoxy-alpha-D-manno-2-octulosonate-8-phosphate + phosphate [RHEA:14053]
  Location: Cytoplasm
  Evidence for the pathway: by sequence model
